E2F-6 complex

Organism: Homo sapiens

Subunits:
Transcription factor E2F6 (E2F6, UniProt O75461). Inhibitor of E2F-dependent transcription. Binds DNA cooperatively with DP proteins through the E2 recognition site, 5'-TTTC[CG]CGC-3'. Has a preference for the 5'-TTTCCCGC-3' E2F recognition site. E2F6 lacks the transcriptional activation and pocket protein binding domains. Appears to regulate a subset of E2F-dependent genes whose products are required for entry into the cell cycle but not for normal cell cycle progression. May silence expression via the recruitment of a chromatin remodeling complex containing histone H3-K9 methyltransferase activity. Overexpression delays the exit of cells from the S-phase.
Histone-lysine N-methyltransferase EHMT1 (EHMT1, UniProt Q9H9B1), EC 2.1.1.-; 2.1.1.43. Histone methyltransferase that specifically mono- and dimethylates 'Lys-9' of histone H3 (H3K9me1 and H3K9me2, respectively) in euchromatin. H3K9me represents a specific tag for epigenetic transcriptional repression by recruiting HP1 proteins to methylated histones. Also weakly methylates 'Lys-27' of histone H3 (H3K27me). Also required for DNA methylation, the histone methyltransferase activity is not required for DNA methylation, suggesting that these 2 activities function independently. Probably targeted to histone H3 by different DNA-binding proteins like E2F6, MGA, MAX and/or DP1. During G0 phase, it probably contributes to silencing of MYC- and E2F-responsive genes, suggesting a role in G0/G1 transition in cell cycle. In addition to the histone methyltransferase activity, also methylates non-histone proteins: mediates dimethylation of 'Lys-373' of p53/TP53.
Histone-lysine N-methyltransferase EHMT2 (EHMT2, UniProt Q96KQ7), EC 2.1.1.-; 2.1.1.43. Histone methyltransferase that specifically mono- and dimethylates 'Lys-9' of histone H3 (H3K9me1 and H3K9me2, respectively) in euchromatin. H3K9me represents a specific tag for epigenetic transcriptional repression by recruiting HP1 proteins to methylated histones. Also mediates monomethylation of 'Lys-56' of histone H3 (H3K56me1) in G1 phase, leading to promote interaction between histone H3 and PCNA and regulating DNA replication. Also weakly methylates 'Lys-27' of histone H3 (H3K27me). Also required for DNA methylation, the histone methyltransferase activity is not required for DNA methylation, suggesting that these 2 activities function independently. Probably targeted to histone H3 by different DNA-binding proteins like E2F6, MGA, MAX and/or DP1. May also methylate histone H1. In addition to the histone methyltransferase activity, also methylates non-histone proteins: mediates dimethylation of 'Lys-373' of p53/TP53. Also methylates CDYL, WIZ, ACIN1, DNMT1, HDAC1, ERCC6, KLF12 and itself.
Gap junction beta-3 protein (GJB3, UniProt O75712). One gap junction consists of a cluster of closely packed pairs of transmembrane channels, the connexons, through which materials of low MW diffuse from one cell to a neighboring cell.
Lethal(3)malignant brain tumor-like protein 2 (L3MBTL2, UniProt Q969R5). Putative Polycomb group (PcG) protein. PcG proteins maintain the transcriptionally repressive state of genes, probably via a modification of chromatin, rendering it heritably changed in its expressibility. Its association with a chromatin-remodeling complex suggests that it may contribute to prevent expression of genes that trigger the cell into mitosis. Binds to monomethylated and dimethylated 'Lys-20' on histone H4. Binds histone H3 peptides that are monomethylated or dimethylated on 'Lys-4', 'Lys-9' or 'Lys-27'.
Protein max (MAX, UniProt P61244). Transcription regulator. Forms a sequence-specific DNA-binding protein complex with MYC or MAD which recognizes the core sequence 5'-CAC[GA]TG-3'. The MYC:MAX complex is a transcriptional activator, whereas the MAD:MAX complex is a repressor. May repress transcription via the recruitment of a chromatin remodeling complex containing H3 'Lys-9' histone methyltransferase activity.
MAX gene-associated protein (MGA, UniProt Q8IWI9). Functions as a dual-specificity transcription factor, regulating the expression of both MAX-network and T-box family target genes. Functions as a repressor or an activator. Binds to 5'-AATTTCACACCTAGGTGTGAAATT-3' core sequence and seems to regulate MYC-MAX target genes. Suppresses transcriptional activation by MYC and inhibits MYC-dependent cell transformation. Function activated by heterodimerization with MAX. This heterodimerization serves the dual function of both generating an E-box-binding heterodimer and simultaneously blocking interaction of a corepressor (By similarity).
Polycomb group RING finger protein 6 (PCGF6, UniProt Q9BYE7). Transcriptional repressor. May modulate the levels of histone H3K4Me3 by activating KDM5D histone demethylase. Component of a Polycomb group (PcG) multiprotein PRC1-like complex, a complex class required to maintain the transcriptionally repressive state of many genes, including Hox genes, throughout development. PcG PRC1 complex acts via chromatin remodeling and modification of histones; it mediates monoubiquitination of histone H2A 'Lys-119', rendering chromatin heritably changed in its expressibility.
E3 ubiquitin-protein ligase RING1 (RING1, UniProt Q06587), EC 6.3.2.-. Constitutes one of the E3 ubiquitin-protein ligases that mediate monoubiquitination of 'Lys-119' of histone H2A, thereby playing a central role in histone code and gene regulation. H2A 'Lys-119' ubiquitination gives a specific tag for epigenetic transcriptional repression and participates in X chromosome inactivation of female mammals. Essential component of a Polycomb group (PcG) multiprotein PRC1-like complex, a complex class required to maintain the transcriptionally repressive state of many genes, including Hox genes, throughout development. PcG PRC1 complex acts via chromatin remodeling and modification of histones, rendering chromatin heritably changed in its expressibility. Compared to RNF2/RING2, it does not have the main E3 ubiquitin ligase activity on histone H2A, and it may rather act as a modulator of RNF2/RING2 activity.
E3 ubiquitin-protein ligase RING2 (RNF2, UniProt Q99496), EC 6.3.2.-. E3 ubiquitin-protein ligase that mediates monoubiquitination of 'Lys-119' of histone H2A, thereby playing a central role in histone code and gene regulation. H2A 'Lys-119' ubiquitination gives a specific tag for epigenetic transcriptional repression and participates in X chromosome inactivation of female mammals. May be involved in the initiation of both imprinted and random X inactivation. Essential component of the Polycomb group (PcG) multiprotein PRC1 complex, a complex required to maintain the transcriptionally repressive state of many genes, including Hox genes, throughout development. PcG PRC1 complex act via chromatin remodeling and modification of histones, rendering chromatin heritably changed in its expressibility. E3 ubiquitin- protein ligase activity is enhanced by BMI1/PCGF4. Acts as the main E3 ubiquitin ligase on histone H2A of the PRC1 complex, while RING1 may rather act as a modulator of RNF2/RING2 activity
Transcription factor Dp-1 (TFDP1, UniProt Q14186). Can stimulate E2F-dependent transcription. Binds DNA cooperatively with E2F family members through the E2 recognition site, 5'-TTTC[CG]CGC-3', found in the promoter region of a number of genes whose products are involved in cell cycle regulation or in DNA replication. The E2F1:DP complex appears to mediate both cell proliferation and apoptosis. Blocks adipocyte differentiation by repressing CEBPA binding to its target gene promoters (PubMed:20176812).
YY1-associated factor 2 (YAF2, UniProt Q8IY57). Binds to MYC and inhibits MYC-mediated transactivation. Also binds to MYCN and enhances MYCN-dependent transcriptional activation. Increases calpain 2-mediated proteolysis of YY1 in vitro. Component of the E2F6.com-1 complex, a repressive complex that methylates 'Lys-9' of histone H3, suggesting that it is involved in chromatin-remodeling.